Text mining of the figure suggests these Homo sapiens genes: TNF, IL1B, IL6, PARK7, CYBB

Caption: The role of MMP-3 in the pathogenesis of Parkinson’s disease. Emerging evidence suggests that MMP-3 plays a key role in dopaminergic neuronal degeneration. Under stress conditions, MMP-3 is induced in dopaminergic neurons generating proMMP-3. Activation of MMP-3 might be achieved in cytoplasm as well as extracellular space. Catalytically active MMP-3 (actMMP-3) triggers microglial activation resulting in release of proinflammatory cytokine such as IL-1β, TNF-α and IL-6. Microglial substrates for act MMP-3 and signaling event leading to microglial activation are yet to be elucidated. NADPH oxidase (NOX2)-mediated ROS generation was also observed in microglia treated with actMMP-3. In addition, MMP-3 could be also activated intracellularly by unknown serine proteases upon stress such as 6-OHDA or MPP+, a selective dopaminergic toxin. Activated MMP-3 could cleave α-synuclein into several fragments by C-terminal truncation. These fragmented peptides are prone to aggregate and result in increased cytotoxicity. MMP-3 could also degrade DJ-1 and impair its antioxidant function resulting in increased oxidative stress. Intracellular actMMP-3 is directly linked apoptotic pathway in dopaminergic cells as well.
Paper: Matrix Metalloproteinases, New Insights into the Understanding of Neurodegenerative Disorders. Yoon-Seong Kim, et al. Biomol Ther (Seoul). 2012 Mar;20(2):133-143. PMC3792209, F2
Pathway figure: The role of MMP-3 in the pathogenesis of Parkinson’s disease
